Zinc
Myodes glareolus, Comparative Toxicogenomics Database, MeSH D015032

Zinc results in increased expression of mRNA:
- MT1, MT2 (PMID 17328220)

Zinc results in increased activity of protein:
- GSR (PMID 16674991)
